Organism: Homo sapiens
Source: DisGeNet, disease

Members (2):
1. COL4A1, COL4A2

Category: Post-traumatic Porencephaly